Organism: Prochlorococcus marinus (strain SARG / CCMP1375 / SS120)

Sub-pathway: D-alanine from L-alanine
Step 1 of 1: Alanine racemase, gene alr (Pro_1681), UniProt Q7V9Z2, EC 5.1.1.1
  L-alanine = D-alanine [RHEA:20249]
  Cofactors: pyridoxal 5'-phosphate
  Function: Catalyzes the interconversion of L-alanine and D-alanine. May also act on other amino acids.
  Evidence for the pathway: by sequence model

Pathway: D-alanine biosynthesis (amino-acid biosynthesis) in Prochlorococcus marinus (strain SARG / CCMP1375 / SS120).
